EC 1.14.13.146: taxoid 14beta-hydroxylase (BRENDA)
Synonyms: cytochrome P450 taxoid 14beta-hydroxylase, taxoid 14beta-hydroxylase
BRENDA pathways: taxol biosynthesis
MetaCyc pathways: taxol biosynthesis

Protein:
- Taxus chinensis [Li 2011]
- T14bH (Q84KI1); Taxus cuspidata [Jennewein 2003]

Substrates and products:
- 5alpha-acetoxy-10beta-hydroxytaxadiene + O2 + NADPH + H+ -> 5alpha-acetoxy-10beta,14beta-dihydroxytaxadiene + NADP+ + H2O; Taxus cuspidata [Jennewein 2003]
- 5alpha-acetoxytaxadiene + O2 + NADPH + H+ -> ? + NADP+ + H2O; Taxus cuspidata [Jennewein 2003]
- 5alpha-hydroxytaxa-4(20),11(12)-diene + O2 + NADPH + H+ -> ? + NADP+ + H2O; Taxus chinensis [Li 2011]

Cofactors:
- cytochrome P450; Taxus chinensis [Li 2011]
- cytochrome P450 (dependent on); Taxus cuspidata [Jennewein 2003]

KM:
- 0.033 mM for 5alpha-acetoxytaxadiene (in Tris-HCl pH 7.5, temperature not specified in the publication); Taxus cuspidata [Jennewein 2003]
- 0.055 mM for 5alpha-acetoxy-10beta-hydroxytaxadiene (in Tris-HCl pH 7.5, temperature not specified in the publication); Taxus cuspidata [Jennewein 2003]

Localisation:
- microsome; Taxus cuspidata [Jennewein 2003]

Subunits:
- x * 57146, calculated from amino acid sequence; Taxus cuspidata [Jennewein 2003]

Molecular weight:
- 57146 Da (x * 57146, calculated from amino acid sequence); Taxus cuspidata [Jennewein 2003]

pH optimum:
- 7.5; Taxus cuspidata [Jennewein 2003]

Cloning:
- expressed in Saccharomyces cerevisiae WAT11 cells; Taxus cuspidata [Jennewein 2003]
- expressed in the Taxus x media TM3 cell line. The expression of endogenous taxoid 14beta-hydroxylase gene is significantly suppressed by the exogenous as taxoid 14beta-hydroxylase gene; Taxus chinensis [Li 2011]

Application:
- biotechnology (an antisense suppression approach, repressing the expression of the taxoid 14beta-hydroxlyase gene in yew cell cultures, is useful to inhibit the expression of other important genes in side-route of Taxol pathway and this may diverts the flow of taxadiene mainly towards Taxol); Taxus chinensis [Li 2011]
- medicine (manipulation of the hydroxylase gene can permit redirection of the pathway to increase flux toward taxol and can allow the preparation of 13alpha,14beta-hydroxy taxoids as new therapeutic agents); Taxus cuspidata [Jennewein 2003]

Names used:
- cytochrome P450 taxoid 14beta-hydroxylase; Taxus cuspidata [Jennewein 2003]
- taxoid 14beta-hydroxylase; Taxus chinensis, Taxus cuspidata [Li 2011, Jennewein 2003]

References:
[Li 2011] Li, F.; Ma, X.; Hu, X.; Hoffman, A.; Dai, J.; Qiu, D. Antisense-induced suppression of taxoid 14beta-hydroxylase gene expression in transgenic Taxus x media cells (2011), Afr. J. Biotechnol., 10, 8720-8728.
[Jennewein 2003] Jennewein, S.; Rithner, C.D.; Williams, R.M.; Croteau, R. Taxoid metabolism: Taxoid 14beta-hydroxylase is a cytochrome P450-dependent monooxygenase (2003), Arch. Biochem. Biophys., 413, 262-270.